Organism: Homo sapiens

Regulation collected from pathway and interaction resources:
- BTK (Tyrosine-protein kinase BTK) acts on [this gene product] [HPRD, NetPath, PhosphoPoint, SPIKE, Wang; PMID 15087455]
- MAPK1 (Mitogen-activated protein kinase 1) acts on [this gene product] [HPRD, NetPath, PhosphoPoint, SPIKE, Wang; PMID 15087455]
- AR (Androgen receptor) regulates transcription of [this gene product] [HTRIdb; PMID 20610535]
- Binding partners, no direction known: BLNK [HPRD, NetPath, SPIKE, Wang; PMID 15087455]

Intercellular roles and location: ecm, intracellular, ligand, receptor, transmembrane
NetPath pathways: B cell receptor (BCR)

Target: CMTM3
Identifier: Q96MX0
Protein name: CKLF-like MARVEL transmembrane domain-containing protein 3